Transferred to 2.1.1.202 and 2.1.1.203 and 2.1.1.204
EC 2.1.1.29
Class: Transferases > Transferring one-carbon groups > Methyltransferases

Comment:
  Transferred entry: tRNA (cytosine-5-)-methyltransferase. Now covered by EC 2.1.1.202 [multisite-specific tRNA:(cytosine-C5)-methyltransferase], EC 2.1.1.203 [tRNA (cytosine34-C5)-methyltransferase] and EC 2.1.1.204 [RNA (cytosine38-C5)-methyltransferase].

History:
  EC 2.1.1.29 created 1972, deleted 2011
